Pathway figure: B3GALT4 remodels the tumor microenvironment through GD2-mediated lipid raft formation and the c-met/AKT/mTOR/IRF-1 axis in neuroblastoma
Paper: B3GALT4 remodels the tumor microenvironment through GD2-mediated lipid raft formation and the c-met/AKT/mTOR/IRF-1 axis in neuroblastoma. Yong-Liang Sha, et al. J Exp Clin Cancer Res. 2022;41:314. PMC9594894, F9
Candidate Homo sapiens genes, from OCR of the figure and alias matching: CXCL9, IRF1, CXCL10, B3GALT4, MTOR
Candidate Mus musculus genes, from OCR of the figure and alias matching: Cxcl9, Irf1, Cxcl10, B3galt4, Mtor

Caption: Schematic representation of this study. B3GALT4 overexpression promotes CXCL9 and CXCL10 expression and secretion via the inhibition of c-Met signaling in the lipid raft, accompanied by the downstream Akt/mTOR/IRF-1 signaling pathway. The secreted chemokines recruit CD8+ T lymphocytes to the tumor microenvironment. In particular, lipid raft inhibitor combined with anti-GD2 mAb significantly suppressed tumor growth in the 9464D-derived tumor xenografts in vivo
